Organism: Homo sapiens
Source: UniProt family, family

Members (9):
1. POTEA, POTEB, POTEB2, POTEB3, POTEC, POTED, POTEG, POTEH, POTEM

Category: POTE